nuclear pore complex protein Nup37
KEGG ortholog K14302
Symbol: NUP37

[Pathways]
* Nucleocytoplasmic transport (map03013)
* Amyotrophic lateral sclerosis (map05014)

[Diseases]
* Primary microcephaly (H00269)

[Functional classification]
* KEGG Orthology (KO) > Brite Hierarchies > Protein families: genetic information processing > Messenger RNA biogenesis
* KEGG Orthology (KO) > Brite Hierarchies > Protein families: genetic information processing > Chromosome and associated proteins
* Messenger RNA biogenesis > Eukaryotic type > mRNA surveillance and transport factors > Transport factors > Nuclear pore complex
* Chromosome and associated proteins > Eukaryotic type > Centrosome formation proteins > Spindle formation proteins

[Genes in model organisms]
* Homo sapiens (human): NUP37
* Mus musculus (house mouse): Nup37
* Drosophila melanogaster (fruit fly): Nup37
* Rattus norvegicus (rat): Nup37
* Danio rerio (zebrafish): nup37

[Cross-references]
* GO: 0017056
* TC: 1.I.1.1

[References]
* Loiodice I et al. The entire Nup107-160 complex, including three new members, is targeted as one entity to kinetochores in mitosis. Mol Biol Cell 15:3333-44 (2004) PMID:15146057
* Zuccolo M et al. The human Nup107-160 nuclear pore subcomplex contributes to proper kinetochore functions. EMBO J 26:1853-64 (2007) PMID:17363900
* Cronshaw JM et al. Proteomic analysis of the mammalian nuclear pore complex. J Cell Biol 158:915-27 (2002) PMID:12196509
